Reaction: 1,2-Diacyl-sn-glycerol(14:0/16:3(6Z,9Z,12Z)) + Digalactosyl-diacylglycerol(20:5(5Z,8Z,11Z,14Z,17Z)/16:3(6Z,9Z,12Z)) = 1,2-Diacyl-3-O-galactosyl-sn-glycerol(14:0/16:3(6Z,9Z,12Z)) + 1,2-Diacyl-3-O-galactosyl-sn-glycerol(20:5(5Z,8Z,11Z,14Z,17Z)/16:3(6Z,9Z,12Z))
Not balanced or not checked.
Compounds:
- 1,2-Diacyl-sn-glycerol(14:0/16:3(6Z,9Z,12Z)) (MNXM1091501; biggM:12dgr140163n4)
- Digalactosyl-diacylglycerol(20:5(5Z,8Z,11Z,14Z,17Z)/16:3(6Z,9Z,12Z)) (MNXM1092847; biggM:dgdg205n3163n4)
- 1,2-Diacyl-3-O-galactosyl-sn-glycerol(14:0/16:3(6Z,9Z,12Z)) (MNXM1093365; biggM:mgdg140163n4)
- 1,2-Diacyl-3-O-galactosyl-sn-glycerol(20:5(5Z,8Z,11Z,14Z,17Z)/16:3(6Z,9Z,12Z)) (MNXM1093380; biggM:mgdg205n3163n4)

The same reaction in each source database:
- BiGG: Digalactosyl-diacylglycerol(20:5(5Z,8Z,11Z,14Z,17Z)/16:3(6Z,9Z,12Z)) + 1,2-Diacyl-sn-glycerol(14:0/16:3(6Z,9Z,12Z)) = 1,2-Diacyl-3-O-galactosyl-sn-glycerol(14:0/16:3(6Z,9Z,12Z)) + 1,2-Diacyl-3-O-galactosyl-sn-glycerol(20:5(5Z,8Z,11Z,14Z,17Z)/16:3(6Z,9Z,12Z))

Names: Galactolipid galactosyltransferase(20:5(5Z,8Z,11Z,14Z,17Z)/16:3(6Z,9Z,12Z))

Source identifiers: BiGG GGGT_EPA_HDTE_13_h
MetaNetX MNXR157611
